Organism: Homo sapiens

Complexes listed under this subunit:
1. hCGB2_complex: CGA, [this subunit] [CellPhoneDB]

Subunit: CGB2